KCNH5 (Homo sapiens): relations recorded in Comparative Toxicogenomics Database
This database curates links between chemicals and genes. Its gene-to-gene pairs are inferred by rule, often only because both genes are linked to the same chemical, so the cited papers may not show a direct effect.

KCNH5 has its expression controlled by NOG [PMID 27188386].
KCNH5 has its state changed by AQP7 [PMID 11972053, 32406909]; AQP9 [PMID 11972053, 19341753, 32406909]; AS3MT [PMID 28537708, 32406909]; CTSL [PMID 23968587, 32406909]; GSTO1 [PMID 16930657, 32406909]; PNP [PMID 12928150, 19248796, 32406909]; SLCO1B1 [PMID 16479312, 32406909].
KCNH5 is affected by CGP 52608 [PMID 28238834]; Licochalcone B [PMID 33647349]; O-methyleugenol [PMID 32234424]; all-trans-retinoic acid [PMID 21934132]; arsenite(3-) [PMID 32406909]; benzo[a]pyrene [PMID 22316170, 27901495, 34015484]; dorsomorphin [PMID 27188386]; malathion [PMID 37047231]; panobinostat [PMID 26272509, 27188386]; paracetamol [PMID 26690555]; phenylmercury acetate [PMID 26272509, 27188386]; sulforaphane [PMID 31838189]; trichostatin A [PMID 24935251]; valproic acid [PMID 24383497, 26272509, 27188386, 28001369, 29427782].
KCNH5 is in a complex with G3BP1; RORA.